Transcription factor: ZNF143 (zinc finger protein 143)
Species: Homo sapiens
Database: CollecTRI
Content: signed transcription factor to target gene interactions collected from curated and text-mined resources

Activated targets (6):
- BUB1B (BUB1 mitotic checkpoint serine/threonine kinase B): ExTRI, GEREDB, TRRUST; PMID 17478512
- FBXW7 (F-box and WD repeat domain containing 7): GEREDB; PMID 8277239
- IRF3 (interferon regulatory factor 3): ExTRI, NTNU curated; PMID 11724783
- PCYT1A (phosphate cytidylyltransferase 1A, choline): TRRUST; PMID 14702349
- TCP1 (t-complex 1): ExTRI, GEREDB, GOA, SIGNOR; PMID 10893243
- TPP1 (tripeptidyl peptidase 1): ExTRI, NTNU curated; PMID 1386897, 16648583, 19823669, 23870664, 8566747, 9566870

Repressed targets (2):
- NOS2 (nitric oxide synthase 2): GEREDB; PMID 15763366
- PTGS2 (prostaglandin-endoperoxide synthase 2): GEREDB; PMID 15763366

Targets with no sign in the literature, counted as activated by default (22):
- HMOX1 (heme oxygenase 1): ExTRI, NTNU curated; PMID 10713159, 21840992
- POLR2F (RNA polymerase II, I and III subunit F): ExTRI; PMID 23408857
- SKP2 (S-phase kinase associated protein 2): ExTRI; PMID 21352097
- FGF4 (fibroblast growth factor 4): ExTRI; PMID 22378194
- PLK1 (polo like kinase 1): ExTRI, NTNU curated; PMID 20860770
- POLR2A (RNA polymerase II subunit A): ExTRI; PMID 24084603
- TALDO1 (transaldolase 1): ExTRI, TRRUST; PMID 14702349
- CDC6 (cell division cycle 6): ExTRI, NTNU curated; PMID 20860770
- FEN1 (flap structure-specific endonuclease 1): ExTRI, NTNU curated; PMID 17297437
- CHMP4A (charged multivesicular body protein 4A): ExTRI; PMID 24084603
- CLN3 (CLN3 lysosomal/endosomal transmembrane protein, battenin): ExTRI; PMID 19823669
- TFAM (transcription factor A, mitochondrial): ExTRI; PMID 17707600
- PTPN5 (protein tyrosine phosphatase non-receptor type 5): ExTRI; PMID 23870664
- ESCO2 (establishment of sister chromatid cohesion N-acetyltransferase 2): DoRothEA-A, HTRI, TRRUST; PMID 20116366
- TERT (telomerase reverse transcriptase): ExTRI; PMID 17967894
- ZNF91 (zinc finger protein 91): ExTRI; PMID 23408857
- NANOG (Nanog homeobox): ExTRI, NTNU curated; PMID 18687992
- ERVK-11 (endogenous retrovirus group K member 11): ExTRI; PMID 7641696
- IFNA1 (interferon alpha 1): ExTRI; PMID 7797467
- EEFSEC (eukaryotic elongation factor, selenocysteine-tRNA specific): ExTRI; PMID 9535833
- STUB1 (STIP1 homology and U-box containing protein 1): ExTRI; PMID 10319811
- VAMP7 (vesicle associated membrane protein 7): HTRI; PMID 14672948
